Urinary tract infections: microbial pathogenesis, host-pathogen interactions and new treatment strategies
Urinary tract infections: microbial pathogenesis, host-pathogen interactions and new treatment strategies. Roger D. Klein, et al. Nat Rev Microbiol. ;18(4):211-226. PMC7942789, F2

A) Four chaperone-usher pathway pili, including type 1 pili (also known as Fim pili), F17-like pili (also known as Ucl pili), Fim-like pili (also known as Fml pili) and P pili (also known as Pap pili), are involved in urinary tract infections (UTIs) through various mechanisms (left panel). Type 1 pili bind mannosylated uroplakins in the bladder and mannosylated mucous components in the gastrointestinal tract using the two-domain FimH adhesin. F17-like pili bind O-glycans in the gastrointestinal tract, helping to establish a reservoir for recurrent UTIs. Fim-like pili bind GalNAc moieties found in the inflamed bladder and kidneys, which promotes chronic UTIs. P pili bind globosides in the kidney and are essential for progression to pyelonephritis. Biophysical studies performed on type 1 pili revealed the importance of conformational dynamics in the adhesin and pilus rod during infection (right panel). More specifically, positive selection at positions 27, 62, and 163 influencesconformational changes in the FimH adhesion that modulate the affinity of the binding pocket for mannose residues on the bladder epithelium. The FimHA62S variant preferentially adopts a ‘tense’ conformation with a low affinity for mannose, whereas the FimHA27V/V163A variant preferentially adopts a ‘relaxed’ conformation with high affinity for mannose. In the wild type protein, it is thought that an equilibrium between these species is necessary for maximum virulence. These adhesin subunits are noncovalently linked to the pilus tip and rod via a process known as donor strand exchange, wherein a donor strand from the preceding pilus completes the beta strand of the immunoglobulin-like fold. Furthermore, interactions between neighboring subunits within the Fim pilus rod when it adopts its native helical conformation modulate the force-length characteristics of the type 1 pilus in response to external force. Alterations to these interactions lead to an attenuation of virulence in mouse models of cystitis.B) Uropathogenic Escherichia coli (UPEC) preferentially express a subset of siderophores, including yersiniabactin (Ybt), during infection of the bladder. Ybt binds extracellular iron and copper ions and delivers them to the FyuA outer membrane receptor for internalization. The YbtP-YbtQ complex then transports the copper-Ybt complexes to the cytoplasm. The presence of depressed cytoplasmic metal levels upregulates transcription of the HWMP1 and HWMP2, which subsequently synthesize Ybt. A metabolic byproduct of the HMWP1/2-mediated Ybt synthesis pathway, escherichelin (Esc), engages in interbacterial competition by disrupting prochelin (Pyo)-mediated iron uptake through the FptA outer membrane transporter in Pseudomonas aeruginosa. C) Periplasmic CpxA (the kinase of the CpxA-CpxR two component system) can sense protein misfolding (periplasmic stress) in E. coli during UTI, leading to the induction of genes responsible for the production of the pore-forming toxin α-hemolysin (HlyA) by the CpxR response regulator. Approximately 40-50% of UPEC strains encode HlyA, which contributes to activation of the NRLP3 inflammasome, caspase-1 and caspase-4, interleukin-1β (IL-1β) and IL-1α, leading to urothelial cell death in the host. Deletion of the CpxR in UPEC results in overexpression of HlyA and loss of bacterial fitness in mouse models of acute and chronic cystitis by triggering the caspase-mediated inflammatory cell death pathway and early vigorous urothelial exfoliation. Such vigorous exfoliation overcomes the ability of wild type UPEC to subvert the exfoliation response and invade underlying epithelium. D) Mechanisms of gastrointestinal colonization and curli biofilm formation. In the gastrointestinal environment, E. coli can embed themselves in a complex extracellular matrix containing curli fibers, cellulose and DNA fragments to promote persistence and prevent clearance. Curli comprise repeating amyloidogenic CsgA subunits that are assembled into extracellular fibers. The periplasmic chaperone CsgE interacts with unfolded CsgA to facilitate the transport of CsgA to and through the nonameric CsgG outer membrane pore. CsgE and the chaperone-like protein CsgC prevent premature CsgA polymerization in the periplasm. Following transport to the CsgG pore, CsgA is secreted across the outer membrane where curli fiber formation is facilitated by CsgB, which is held to the outer membrane by CsgF. CsgB nucleates the folding of CsgA resulting fiber polymerization. The FimH adhesin at the tip of type 1 pili and UclD adhesin at the tip of F17-like pili also mediate binding to the intestinal crypts, helping to establish a stable gastrointestinal reservoir.

Text mining of the figure suggests these Homo sapiens genes: ZMYM2, PTPRU, REG3A, ASAP2, MRPS30, PAPOLA, PDAP1, TUSC2, ASAP1, MTCO2P12, CHRNE, KAT5, METTL8, ITFG1, TIPRL, GLI3, PAPPA, PCDH8, KNTC1, FNTA, CASP1, CASP2, CASP4, CASP5, CASP6, CASP8, CASP9, CASP10, CASP12, CASP14, CASP3, CASP7, IL1A, IL1B
